Regulon: NagC regulon
Organism: Vibrio splendidus LGP32
Source: RegPrecise 3
Regulator type: Transcription factor
Regulation mode: repressor (activator)
Size: 23 genes in 18 operons
Method: comparative genomics reconstruction; positions are relative to the first gene's start codon
Biological process: N-acetylglucosamine utilization
Effector: N-acetylglucosamine-6-phosphate
Regulator family: ROK
Regulator locus tag: VS_2262
Regulog: NagC - Vibrionales

Regulated operons:
Operon tfoX1
  Site: CTTATTTTTCTTTTCGAAGTATC at -155 (score 4.7)
  tfoX1 (VS_1829): DNA transformation protein TfoX1 (Sxy)
Operon gapB
  Site: AGTATTTTTTGGCGAAAATTAAG at -316 (score 4.9)
  gapB (VS_II0346): NADPH-dependent glyceraldehyde-3-phosphate dehydrogenase (EC 1.2.1.13)
Operon adh
  Site: TTTTTTTCACACTGTGAAATAAT at -131 (score 5.1)
  adh (VS_0958): Alcohol dehydrogenase (EC 1.1.1.1); Acetaldehyde dehydrogenase (EC 1.2.1.10)
Operon nagE2
  Site: GTTTGTTTGCATTAAGAAATAAG at -129 (score 5)
  nagE2 (VS_2186): PTS system, N-acetylglucosamine-specific IIA component (EC 2.7.1.69) / PTS system, N-acetylglucosamine-specific IIB component (EC 2.7.1.69) / PTS system, N-acetylglucosamine-specific IIC component (EC 2.7.1.69)
Operon nagE1
  Site: TTTAATTTGCGGGGCAAAATTAA at -73 (score 4.7)
  nagE1 (VS_2260): PTS system, N-acetylglucosamine-specific IIB component (EC 2.7.1.69) / PTS system, N-acetylglucosamine-specific IIC component (EC 2.7.1.69)
Operon hex
  Sites: CTCAGTTTTTACGTCAAAATAAA at -217 (score 4.3); TTTAATTCACGGCAAAAAATAAG at -97 (score 5.4)
  hex (VS_0765): Beta-hexosaminidase (EC 3.2.1.52)
Operon ptsG
  Sites: GTAATTTTGTTACTAAAAATAAC at -321 (score 5.1); TTTTATTTACTCAGTAAAATAAT at -287 (score 5)
  ptsG (VS_1032): PTS system, glucose-specific IIB component (EC 2.7.1.69) / PTS system, glucose-specific IIC component (EC 2.7.1.69)
Operon pyrG-eno
  Site: ATTGATTTGAAGCAAAAAATAAA at -132 (score 5)
  pyrG (VS_2609): CTP synthase (EC 6.3.4.2)
  eno (VS_2607): Enolase (EC 4.2.1.11)
Operon mcp2
  Site: TTTATTTTAAAGCGTAAAATAAA at -29 (score 5.6)
  mcp2 (VS_1728): N-acetylglucosamine regulated methyl-accepting chemotaxis protein
Operon mcp
  Site: CTTTTTTTTCTTCGTAAATTTAA at -128 (score 5.1)
  mcp (VS_2703): N-acetylglucosamine regulated methyl-accepting chemotaxis protein
Operon tfoX
  Site: GTTTTTTTCCTCAACAAACAAAG at -340 (score 4.4)
  tfoX (VS_1087): DNA transformation protein TfoX
Operon ptsH-ptsI-crr
  Site: TTTATTTTTCGCTTCAAAATAAA at -212 (score 5.6)
  ptsH (VS_2290): Phosphocarrier protein of PTS system
  ptsI (VS_2291): Phosphoenolpyruvate-protein phosphotransferase of PTS system (EC 2.7.3.9)
  crr (VS_2292): PTS system, glucose-specific IIA component (EC 2.7.1.69)
Operon chiP
  Site: TATTTTTTTAGATGAAAATTAAG at -212 (score 5.3)
  chiP (VS_2285): Outer membrane chitoporin
Operon chiA
  Site: TTTATTTTCAGTCATGAAATTAA at -121 (score 4.9)
  chiA (VS_II1414): Chitinase (EC 3.2.1.14)
Operon pgk-fbaA
  Site: TTTATTTTTTATCTTGAAATAAA at -126 (score 5.6)
  pgk (VS_2646): Phosphoglycerate kinase (EC 2.7.2.3)
  fbaA (VS_2645): Fructose-bisphosphate aldolase class II (EC 4.1.2.13)
Operon epd
  Site: GTTTATTTGTATCTAAAGTTATG at -103 (score 4.4)
  epd (VS_2648): D-erythrose-4-phosphate dehydrogenase (EC 1.2.1.72)
Operon nagB
  Site: CTTATTTTATAATGCGAATTAAT at -64 (score 5.4)
  nagB (VS_II1435): Glucosamine-6-phosphate deaminase (EC 3.5.99.6)
Operon nagA-nagC
  Site: CTTATTTTATCATTCAAAAAAAT at -295 (score 5.1)
  nagA (VS_2261): N-acetylglucosamine-6-phosphate deacetylase (EC 3.5.1.25)
  nagC (VS_2262): N-acetylglucosamine-6P-responsive transcriptional repressor NagC, ROK family
